Reaction catalysed:
- The enzyme cleaves the 36-Pro-Pro-37 bond of cysteine desulfurase (EC 2.8.1.7) removing three amino acid residues (Tyr-Ser-Pro) from the N-terminus after cleavage by mitochondrial processing peptidase
Cofactors recorded on its proteins: Mn(2+) (2)

Swiss-Prot proteins (2 in 2 organisms):
- Saccharomyces cerevisiae (strain ATCC 204508 / S288c) (Baker's yeast): ICP55 (P40051)
- Schizosaccharomyces pombe (strain 972 / ATCC 24843) (Fission yeast): icp55 (Q10439)

This is EC 3.4.11.26, intermediate cleaving peptidase 55.
Class: Hydrolases (EC 3.-.-.-) > Acting on peptide bonds (peptidases) (EC 3.4.-.-) > Aminopeptidases (EC 3.4.11.-)
Comments:
- Icp55 removes the destabilizing N-terminal amino acid residues that are left after cleavage by the mitochondrial processing peptidase, leading to the stabilization of the substrate.
- The enzyme can remove single amino acids or a short peptide, as in the case of cysteine desulfurase (EC 2.8.1.7), where three amino acids are removed.
